L-leucine biosynthesis in Shewanella baltica (strain OS185)

Class: Amino-acid biosynthesis

Sub-pathway: L-leucine from 3-methyl-2-oxobutanoate
Step 1 of 4: 2-isopropylmalate synthase, gene leuA (Shew185_0385), UniProt A6WIB5, EC 2.3.3.13
  3-methyl-2-oxobutanoate + acetyl-CoA + H2O = (2S)-2-isopropylmalate + CoA + H(+) [RHEA:21524]
  Cofactors: Mn(2+)
  Location: Cytoplasm
  Evidence for the pathway: by sequence model
Step 2 of 4: 3-isopropylmalate dehydratase large subunit, gene leuC (Shew185_0387), UniProt A6WIB7, EC 4.2.1.33
  (2R,3S)-3-isopropylmalate = (2S)-2-isopropylmalate [RHEA:32287]
  Cofactors: [4Fe-4S] cluster
  Function: Catalyzes the isomerization between 2-isopropylmalate and 3-isopropylmalate, via the formation of 2-isopropylmaleate.
  Evidence for the pathway: by sequence model
Step 2 of 4: 3-isopropylmalate dehydratase small subunit, gene leuD (Shew185_0388), UniProt A6WIB8, EC 4.2.1.33
  (2R,3S)-3-isopropylmalate = (2S)-2-isopropylmalate [RHEA:32287]
  Evidence for the pathway: by sequence model
